Ncr1 (MGI:MGI:1336212)
Organism: Mus musculus
Type: Gene Ontology causal activity model

Annotated activities:
- Ncr1 acts causally upstream of or within defense response to virus [PMID 22615821]
- Ncr1 acts causally upstream of or within detection of virus [PMID 22615821]
Other statements:
- Ncr1 (located in cell surface) [PMID 20818394]